Pritchard2014 - plant-microbe interaction (BioModels BIOMD0000000563)

Organism: Arabidopsis; Pseudomonas syringae
Publication: PMID 25382065
Annotated as: GO:0002376

Pritchard2014 - plant-microbe interaction
This model is an abstraction of a generic interaction between microbes, and a plant host. The reactions are generally intended to be representative of processes, not specific molecular mechanisms (except where indicated, eg. for activation of receptors). The model is intended to be of a similar level of abstraction as the Zig-Zag model proposed in Jones and Dangl (2006) [PMID:
17108957
],
but to represent a dynamic system. Jones and Dangl (2006) model is used here to illustrate the advantages of dynamic representations of systems over expository models such as the Zig-Zag model.
This model is described in the article:
The zigzag model of plant-microbe interactions: is it time to move on?
Pritchard L, Birch PR.
Mol. Plant Pathol. 2014 Dec; 15(9): 865-870
Abstract:

Compartments: Cell (size 1); Apoplast (size 1)

Species
- PAMP: in Cell; initial 0. PAMP is an abstraction of pathogen-associated molecular patterns, which are produced by Path in the apoplast. These may interact reversibly with the model's PRR species to produce PRR*, in a representation of PAMP detection leading (perhaps) to PTI.
- R: in Cell; initial 1. R represents the host's Resistance protein, in its unbound state. On binding to an internalised effector E_int, it becomes activated to form R*. There is a constant pool of R protein in this model.
- R*: symbol R_0; in Cell; initial 0. R* represents the host's Resistance protein, activated by binding to E_int. In the activated form, this species enhances rate at which Path is lost, emulating ETI.
- E_int: in Cell; initial 0. E_int acts to reduce the effect of PTI by enhancing the rate of loss of Callose. The effector also interacts reversibly with the R protein, activating it with consequent enhanced loss of local Path, in an abstraction of ETI
- Callose: in Cell; initial 0. This species is a generic "Callose", abstractly representing a measurable biochemical consequence of PRR activation, at the cell wall. Callose is also a proxy for PTI, in that it enhances the rate of loss of the species Path. This is obviously troublesome at a mechanistic level, but for the purposes of this model we equate callose deposition with ROS/peroxide production and other defences.
- Path: in Apoplast; initial 0. Path is a representation of microbes local to the cell. These derive from the larger (remote) population of microbes in Path_bulk, and disappear to NULL.
- Path_bulk: in Apoplast; initial 0. Path_bulk represents a remote population of microbes, from which the local microbes abstracted in Path derive.
- PRR*: symbol PRR; in Apoplast; initial 0. PRR* represents the host's Pathogen Recognition Receptor, activated by binding to a PAMP. In the activated form, this species enhances callose production, and the rate at which Path is lost, emulating PTI.
- PRR: symbol PRR_0; in Apoplast; initial 1. PRR represents the host's Pathogen Recognition Receptor, in its unbound state. On binding to a PAMP, it becomes activated to form PRR*. There is a constant pool of PRR in this model.
- E: in Apoplast; initial 0. This species is an abstract Effector: a molecular species that is produced by the microbe, translocated across the cell wall to become E_int, where it acts to reduce the effect of PTI by enhancing the rate of loss of Callose. The effector also interacts with the model's R protein, activating it with consequent enhanced loss of local Path, in an abstraction of ETI.

Reactions
1. PAMP recognition: PRR + PAMP <=> PRR*
   modifiers: PRR, PAMP, PRR*
   rate = k1 * PRR_0 * PAMP - k2 * PRR
   with k1 = 0.1, k2 = 0.1
   PAMP recognition abstracts the interaction between PAMPs(/MAMPs/other molecules), and Pattern Recognition Receptor (PRR), to produce "activated PRR" PRR*. As [PRR*] reflects the local concentration of PAMP, that might be considered to be strength of pattern-triggered signalling.
2. Effector recognition: R + E_int <=> R*
   modifiers: R, E_int, R*
   rate = Cell * (k1 * R * E_int - k2 * R_0)
   with k1 = 0.1, k2 = 0.1
   Effector recognition abstracts the interaction between internalised effector E_int, and "R protein" R, to produce "activated R protein" R*. As [R*] reflects the local concentration of E_int, it might also be considered to represent the strength of effector triggered responses.
3. Effector removal: E => (nothing)
   modifier: E
   rate = Apoplast * k1 * E
   with k1 = 0.1
   This represents the loss of effector from the apoplast, necessary to obtain steady state.
4. PAMP removal: PAMP => (nothing)
   modifier: PAMP
   rate = Cell * k1 * PAMP
   with k1 = 0.1
   This represents the loss of PAMP from the apoplast, necessary to obtain steady state.
5. Pathogen arrival: Path_bulk => Path_bulk + Path
   modifier: Path_bulk
   rate = Apoplast * k1 * Path_bulk
   with k1 = 0.1
   Pathogen arrival represents movement of microbes from some (distant) 'bulk' to the locality of the cell, where they may interact.
6. Pathogen removal: Path => (nothing)
   modifier: Path
   rate = Apoplast * k1 * Path
   with k1 = 0.1
   Pathogen removal represents removal of microbes from the locality of the cell, where they may interact, to some other location or state where they can no longer interact. This might be due to movement/diffusion, or microbe destruction.
7. PAMP production: Path => PAMP + Path
   modifier: Path
   rate = k1 * Path
   with k1 = 0.1
   PAMP is produced proportional to the amount of local microbe (Path) present, in the apoplast compartment.
8. Effector production: Path => E + Path
   modifier: Path
   rate = Apoplast * k1 * Path
   with k1 = 0.1
   Effector E is produced proportional to the amount of local microbe (Path) present. E is produced initially into the apoplast compartment, where it may be removed, or translocated into the cell compartment.
9. E_int removal: E_int => (nothing)
   modifier: E_int
   rate = Cell * k1 * E_int
   with k1 = 0.1
   E_int is removed at a constant rate, so steady state can be reached.
10. ETI: Path + R* => R*
   modifiers: Path, R*
   rate = k1 * Path * R_0
   with k1 = 0.1
   The ETI step represents reduction of local microbe concentration due to activation of the host's R protein. No molecular mechanism for this is proposed in the model.
11. Effector translocation: E => E_int
   modifiers: Callose (lowers the rate), E
   rate = Competitive_inhibition__irr(E, Callose, Km, V, Ki)
   with Km = 0.1, V = 0.1, Ki = 0.1
   This step represents the translocation of effector E from the apoplast compartment to the cell compartment, where it is represented as E_int. No mechanism is reflected in the model, except that translocation rate is [E]-dependent, and slowed in response to increased Callose,
12. Callose production: PRR* => PRR* + Callose
   modifier: PRR*
   rate = k1 * PRR
   with k1 = 0.1
   The mechanism by which Callose is produced is not defined. Callose is produced at a constant rate proportional to [PRR*], so the rate of production increases with increasing PAMP detection.
13. Callose removal: Callose => (nothing)
   modifier: Callose
   rate = Cell * k1 * Callose
   with k1 = 0.1
   Callose is removed at a constant rate, so that a steady state can be reached.
14. PTI: Path + Callose => Callose
   modifiers: Path, Callose
   rate = k1 * Path * Callose
   with k1 = 0.1
   The PTI step represents reduction of local microbe concentration due to the activation of PRR, as an abstraction of the consequences of Pattern Triggered Immunity (PTI), represented by the amount of callose deposition. No reasonable molecular mechanism for this is proposed in the model.
15. Callose suppression: Callose + E_int => E_int
   modifiers: Callose, E_int
   rate = Cell * k1 * Callose * E_int
   with k1 = 0.1
   Callose suppression is represented by greater loss of Callose when there is internalised effector (E_int) present. The mechanism of this is undefined.

Functions
- Competitive_inhibition__irr(substrate, Inhibitor, Km, V, Ki) = V * substrate / (Km + substrate + Km * Inhibitor / Ki)

Events
- Pathogen introduced: when time > 10, set Path_bulk = 1